B3GALT5 (Homo sapiens): relations recorded in Comparative Toxicogenomics Database
This database curates links between chemicals and genes. Its gene-to-gene pairs are inferred by rule, often only because both genes are linked to the same chemical, so the cited papers may not show a direct effect.

B3GALT5 has its expression controlled by TGFB1 [PMID 30165855].
B3GALT5 is affected by 17beta-estradiol [PMID 30165855]; Aflatoxin B2 alpha [PMID 30157460]; Arsenic [PMID 31135185]; CGP 52608 [PMID 28238834]; Delta(9)-tetrahydrocannabinol [PMID 29691375]; N(alpha)-methyl-L-tryptophan [PMID 31054353]; aflatoxin B1 [PMID 27153756]; apigenin [PMID 22906706]; benzo[a]pyrene [PMID 22316170, 27901495, 30157460]; benzo[e]pyrene [PMID 30157460]; cadmium atom [PMID 35301059]; chlordecone [PMID 22906706]; cisplatin [PMID 27392435]; copper(II) sulfate [PMID 19549813]; kaempferol [PMID 22906706]; methapyrilene [PMID 30157460]; sodium arsenite [PMID 34032870]; tamoxifen [PMID 22906706]; valproic acid [PMID 29154799]; zoledronic acid [PMID 24714768].
B3GALT5 is in a complex with RORA.